EC 1.1.1.226: trans-4-hydroxycyclohexanecarboxylate dehydrogenase (BRENDA)
Reaction: trans-4-hydroxycyclohexane-1-carboxylate + NAD+ = 4-oxocyclohexane-1-carboxylate + NADH + H+
Class: Oxidoreductases > Acting on the CH-OH group of donors > With NAD+ or NADP+ as acceptor
Synonyms: 4-hydroxycyclohexanecarboxylate dehydrogenase, chcB1, trans-4-hydroxycyclohexanecarboxylate dehydrogenase

Protein:
- Corynebacterium cyclohexanicum, Alcaligenes sp., Alcaligenes sp. W1 [Obata 1988, Taylor 1978]

Natural substrates and products:
- trans-4-hydroxycyclohexanecarboxylate + NAD+ -> 4-oxocyclohexanecarboxylate + NADH (enzyme of the oxidative branch of the 2-hydroxy-4-carboxymucoic semialdehyde-cleaving pathway); Alcaligenes sp., Alcaligenes sp. W1 [Taylor 1978]
- trans-4-hydroxycyclohexanecarboxylate + NAD+ <=> 4-oxocyclohexanecarboxylate + NADH; Corynebacterium cyclohexanicum [Obata 1988]

Substrates and products:
- trans-4-hydroxycyclohexanecarboxylate + NAD+ -> 4-oxocyclohexanecarboxylate + NADH; Alcaligenes sp., Alcaligenes sp. W1 [Taylor 1978]
- trans-4-hydroxycyclohexanecarboxylate + NAD+ <=> 4-oxocyclohexanecarboxylate + NADH (higher specific activities assayed for reverse reaction); Corynebacterium cyclohexanicum [Obata 1988]
- trans-4-hydroxycyclohexanecarboxylate + NAD+ <=> 4-oxocyclohexanecarboxylate + NADH (highly specific for trans isomer); Corynebacterium cyclohexanicum [Obata 1988]

Cofactors:
- NAD+ (very specific, no activity with NADP+); Corynebacterium cyclohexanicum, Alcaligenes sp. [Obata 1988, Taylor 1978]
- NADH (very specific, no activity with NADPH); Corynebacterium cyclohexanicum, Alcaligenes sp. [Obata 1988, Taylor 1978]

Inhibitors (-):
- iodoacetamide (slight inhibition); Corynebacterium cyclohexanicum [Obata 1988]
- iodoacetic acid (slight inhibition); Corynebacterium cyclohexanicum [Obata 1988]
- N-bromosuccinimide (strong inhibition); Corynebacterium cyclohexanicum [Obata 1988]
- p-hydroxymercuribenzoate (slight inhibition); Corynebacterium cyclohexanicum [Obata 1988]

KM:
- 0.23 mM for NAD+; Corynebacterium cyclohexanicum [Obata 1988]
- 0.28 mM for NADH; Corynebacterium cyclohexanicum [Obata 1988]
- 0.5 mM for 4-Oxocyclohexanecarboxylate; Corynebacterium cyclohexanicum [Obata 1988]
- 0.51 mM for trans-4-hydroxycyclohexanecarboxylate; Corynebacterium cyclohexanicum [Obata 1988]

Specific activity:
- 1.48 µmol/min/mg (crude extract, NADH oxidation); Corynebacterium cyclohexanicum [Obata 1988]
- 104.1 µmol/min/mg (purified enzyme, NADH oxidation); Corynebacterium cyclohexanicum [Obata 1988]
- 40 µmol/min/mg (purified enzyme, NAD reduction); Corynebacterium cyclohexanicum [Obata 1988]

Subunits:
- dimer (2 * 27600, gel filtration, SDS-PAGE); Corynebacterium cyclohexanicum [Obata 1988]

Molecular weight:
- 27600 Da (SDS-PAGE); Corynebacterium cyclohexanicum [Obata 1988]
- 53600 Da (gel filtration); Corynebacterium cyclohexanicum [Obata 1988]

pH optimum:
- 10 (NAD reduction); Alcaligenes sp. [Taylor 1978]
- 5.8-7.2 (NADH oxidation, depending on the buffer system); Corynebacterium cyclohexanicum [Obata 1988]
- 7.2 (NADH oxidation); Alcaligenes sp. [Taylor 1978]
- 8 (NAD reduction); Corynebacterium cyclohexanicum [Obata 1988]

pH range:
- 6-9; Corynebacterium cyclohexanicum [Obata 1988]

Storage:
- -80°C; Corynebacterium cyclohexanicum [Obata 1988]

References:
[Obata 1988] Obata, H.; Uebayasi, M.; Kaneda, T. Purification and properties of 4-hydroxycyclohexanecarboxylate dehydrogenase from Corynebacterium cyclohexanicum (1988), Eur. J. Biochem., 174, 451-458.
[Taylor 1978] Taylor, D.G.; Trudgill, P. Metabolism of cyclohexane caroxylic acid by Alcaligenes strain W1 (1978), J. Bacteriol., 5, 401-411.